Automatic matches of the figure's words to Homo sapiens gene names (unchecked): FAS, CD28, NRAS, FADD, BCL10, PDK1, MALT1, BID

Caption: ALPS and CEDS illustrate signaling pathways for lymphocyte apoptosis and activation. In the death-inducing signaling complex (DISC) (center of figure), death receptor stimulation, here typified by trimerized Fas, leads to recruitment of FADD adapter molecules, which in turn recruits the initiator caspases-8 (and/or caspase-10). Oligomerization causes caspase-8/-10 activation and cleavage of downstream effector caspases. Caspase-8 cleavage of BID, a pro-apoptotic member of the BCL-2 family, feeds into a mitochondrial amplification loop in which apoptosome formation oligomerizes and activates caspase-9. During cytokine-withdrawal-induced apoptosis (left side of figure), interruption of IL-2-stimulated signaling leads to decreased activation of the RAF/MEK/ERK pathway. This causes increased expression of BIM, another pro-apoptotic member of the BCL-2 family, which in turn triggers mitochondrial depolarization. Released cytochrome c from depolarized mitochondria assembles with Apaf-1 and caspase-9 to form the apoptosome. Both the death receptor- and cytokine withdrawal-induced apoptosis pathways converge following activation of initiator caspases: these cleave and activate downstream effector caspases, which in turn cleave intracellular substrates, causing cell death. In the activation receptor induced signalosome (ARIS) (right side of figure), immunoreceptor stimulation leads to caspase-8-dependent recruitment of the CARMA1-BCL10-MALT1 (CBM) complex with the IKK complex. Caspase-8 linker and enzymatic function are required for optimal downstream NF-κB induction for lymphocyte activation. Mutations in the indicated signaling components that cause ALPS or CEDS are indicated. Death domains (DD), death effector domains (DED), and caspase recruitment domains (CARD) in relevant proteins containing these structures are as indicated.
Paper: Genetic Defects of Apoptosis and Primary Immunodeficiency. Helen C. Su, et al. Immunol Allergy Clin North Am. ;28(2):329-ix. PMC2671802, F1
Pathway figure: ALPS and CEDS illustrate signaling pathways for lymphocyte apoptosis and activation
